A biochemical reaction

[Equation]
(6Z,9Z,12Z,15Z,18Z,21Z)-Tetracosahexaenoyl-CoA + Oxygen <=> (2E,6Z,9Z,12Z,15Z,18Z,21Z)-Tetracosaheptaenoyl-CoA + Hydrogen peroxide

[Compounds]
* Oxygen (C00007, O2)
* Hydrogen peroxide (C00027, H2O2)
* (6Z,9Z,12Z,15Z,18Z,21Z)-Tetracosahexaenoyl-CoA (C16168, C45H70N7O17P3S)
* (2E,6Z,9Z,12Z,15Z,18Z,21Z)-Tetracosaheptaenoyl-CoA (C16374, C45H68N7O17P3S)

[Substrate-product pairs]
* (6Z,9Z,12Z,15Z,18Z,21Z)-Tetracosahexaenoyl-CoA / (2E,6Z,9Z,12Z,15Z,18Z,21Z)-Tetracosaheptaenoyl-CoA (RC00052)
* FAD / FADH2 (RC00126)

[Pathways]
* Biosynthesis of unsaturated fatty acids (map01040)
* Metabolic pathways (map01100)
* Fatty acid metabolism (map01212)

[Modules]
* beta-Oxidation, peroxisome, VLCFA (M00861)

The reaction described above: (6Z,9Z,12Z,15Z,18Z,21Z)-tetracosahexaenoyl-CoA:oxygen 2-oxidoreductase
KEGG reaction R07934

[Enzymes]
* acyl-CoA oxidase (EC 1.3.3.6)

[Orthologs]
* acyl-CoA oxidase (ACOX1_3, POX1, K00232): human ACOX1, ACOX3; budding yeast POX1; Arabidopsis ACX3, ACX6, ACX5, AT3G06690, ACX4, ACX1, ACX2
